Mechanism by which A20 regulates arthritis
A20: a master regulator of arthritis. Yongyao Wu, et al. Arthritis Res Ther. 2020;22:220. PMC7504854, F3

The mechanism by which A20 regulates arthritis. (a) In the TNF-induced NF-κB pathway, A20 can impair IKK complex activation, thus opposing the activation of NF-κB. Moreover, A20 removes lysine-63 (K63)-linked ubiquitin chains from RIPK1 and TNFR1 and adds K48-linked ubiquitin to RIPK1, thus targeting RIPK1 for proteasomal degradation and leading to dissociation of a RIPK1-containing complex from the membrane; these processes eventually block NF-κB-mediated promotion of cell survival. Degradation of RIPK1 avoids procaspase 8-dependent apoptosis and procaspase 8-mediated cleavage of pro-IL-1β. Additionally, phosphorylation of RIPK3 in the RIPK3-dependent RIPK1-RIPK3 complex is suppressed when A20 is present, and RIPK1-RIPK3-MLKL-dependent necroptosis is accordingly reduced. Furthermore, A20 stabilizes the connection of the M1-linked ubiquitin chain to complex I through its ZnF7 domain to protect them from being degraded by other DUBs and avoid necroptosis. b TLR-induced NF-κB activation due to LPS and IL-1β stimulation can be interrupted by A20 by impairing IKK complex activation as described above. A20 can also remove K63 ubiquitin chains on TRAF6, thereby blocking NF-κB and preventing MAPK activation to reduce IL-17 expression. c IL-17-induced activation of NF-κB can be restricted by A20 by removing K63-linked ubiquitin chains from TRAF6 and interrupting IKK complex activation. Moreover, A20 can restrict MAPK activation. On the one hand, A20 hinders the phosphorylation of JNK, thereby restricting MAPK signaling and reducing the production of pro-inflammatory factors. On the other hand, the existence of A20 inhibits p38 MARK and PKC activity to decrease IL-17 levels to hinder further inflammatory responses mediated by IL-17. d A20 can reduce the transcription of NLRP3, ASC, procaspase 1, pro-IL-1β, and proIL-18, and this regulation relies on the activation of NF-κB and directly lowers the basal expression of NLRP3 to impair inflammatory activation, thus blocking the secretion of IL-1β and IL-18. A20 also has the ability to inhibit pyroptosis in a mechanism that is dependent on active Casp1, thereby restoring the IL-1β production process

Candidate Homo sapiens genes, from OCR of the figure and alias matching: IL1B, TNF, FADD, TRADD, MYD88, TRAF2, TRAF5, TRAF6, RIPK1, TAB2, TAB3, RIPK3, MLKL, GSDMD, NLRP3
